LINC02908 (Homo sapiens): relations recorded in Comparative Toxicogenomics Database
This database curates links between chemicals and genes. Its gene-to-gene pairs are inferred by rule, often only because both genes are linked to the same chemical, so the cited papers may not show a direct effect.

LINC02908 has its state changed by CXCL8 [PMID 25435355, 28238931]; HSPA1A [PMID 25435355, 31730894].
LINC02908 is affected by S-(1,2-dichlorovinyl)-L-cysteine [PMID 35811015]; benzo[a]pyrene [PMID 25435355]; diazinon [PMID 22964155]; lipopolysaccharide [PMID 35811015]; valproic acid [PMID 29154799].